Left side:
- (2S,4R)-ketoconazole (inside): CHEBI:47518; formula C26H28Cl2N4O4, charge 0; SMILES CC(=O)N1CCN(c2ccc(OC[C@@H]3CO[C@@](Cn4ccnc4)(c4ccc(Cl)cc4Cl)O3)cc2)CC1
- ATP [ATP(4−)]: CHEBI:30616; formula C10H12N5O13P3, charge -4; SMILES Nc1ncnc2c1ncn2[C@@H]1O[C@H](COP(=O)([O-])OP(=O)([O-])OP(=O)([O-])[O-])[C@@H](O)[C@H]1O
- H2O [water]: CHEBI:15377; formula H2O, charge 0; SMILES O
Right side:
- (2S,4R)-ketoconazole (outside): CHEBI:47518; formula C26H28Cl2N4O4, charge 0; SMILES CC(=O)N1CCN(c2ccc(OC[C@@H]3CO[C@@](Cn4ccnc4)(c4ccc(Cl)cc4Cl)O3)cc2)CC1
- ADP [ADP(3−)]: CHEBI:456216; formula C10H12N5O10P2, charge -3; SMILES Nc1ncnc2c1ncn2[C@@H]1O[C@H](COP(=O)([O-])OP(=O)([O-])[O-])[C@@H](O)[C@H]1O
- phosphate [hydrogenphosphate]: CHEBI:43474; formula HO4P, charge -2; SMILES O=P([O-])([O-])O
- H(+) [hydron]: CHEBI:15378; formula H, charge 1; SMILES [H+]
Reaction SMILES (left to right): CC(=O)N1CCN(C2=CC=C(OC[C@@H]3CO[C@@](CN4C=CN=C4)(C4=CC=C(Cl)C=C4Cl)O3)C=C2)CC1.NC1=NC=NC2=C1N=CN2[C@@H]1O[C@H](COP(=O)([O-])OP(=O)([O-])OP(=O)([O-])[O-])[C@@H](O)[C@H]1O.[H]O[H]>>CC(=O)N1CCN(C2=CC=C(OC[C@@H]3CO[C@@](CN4C=CN=C4)(C4=CC=C(Cl)C=C4Cl)O3)C=C2)CC1.NC1=NC=NC2=C1N=CN2[C@@H]1O[C@H](COP(=O)([O-])OP(=O)([O-])[O-])[C@@H](O)[C@H]1O.O=P([O-])([O-])O.[H+]
Status: approved, transport across a membrane, chemically balanced.

Enzymes curated in Swiss-Prot (1 proteins, 1 organisms):
- Trichophyton rubrum (strain ATCC MYA-4607 / CBS 118892) (Athlete's foot fungus): MDR3, ABC multidrug transporter MDR3 (F2SG60; physiological direction left-to-right; experimental; PMID:31501141)

Literature: PMID:31501141

These participants make up RHEA:61924: (2S,4R)-ketoconazole(in) + ATP + H2O = (2S,4R)-ketoconazole(out) + ADP + phosphate + H(+)
